# PRICKLE3
Organism: Homo sapiens
Identifier: O43900
Protein name: Prickle planar cell polarity protein 3

Regulation collected from pathway and interaction resources:
1. NR1I2 (Nuclear receptor subfamily 1 group I member 2) induces transcription of PRICKLE3 [HTRI, HTRIdb, DoRothEA confidence D; PMID 19129222]
2. Binding partners, no direction known: ABL1 [DOMINO, SPIKE; PMID 17474147]; CRK [DOMINO, SPIKE; PMID 17474147]; FYN [DOMINO, SPIKE; PMID 17474147]; NCK1 [DOMINO, SPIKE; PMID 17474147]; SRC [DOMINO, SPIKE; PMID 17474147]

Intercellular roles and location: intracellular, plasma membrane